Type: protein
Organism: Homo sapiens

Targets:
1. [this protein] up-regulates the quantity of glucose (chemical) by relocalization. PMID 17403369
2. [this protein] up-regulates the quantity of α-D-glucose (small molecule) by relocalization. PMID 17403369

Regulator: SLC2A4
Identifier: P14672
Protein name: Solute carrier family 2, facilitated glucose transporter member 4